thiamin salvage II

Organism: Bacillus subtilis 168
Source: BsubCyc 2.6

Reaction steps:
[hydroxymethylpyrimidine salvage]
1. ATP + hydroxymethylpyrimidine => H+ + ADP + 4-amino-2-methyl-5-phosphomethylpyrimidine (EC 2.7.1.49; OHMETPYRKIN-RXN)
   enzyme: hydroxymethylpyrimidine kinase, encoded by thiD (BSU11710); evidence: experimental, PMID 14973012
2. 4-amino-2-methyl-5-phosphomethylpyrimidine + ATP => 4-amino-2-methyl-5-diphosphomethylpyrimidine + ADP (EC 2.7.4.7; PYRIMSYN3-RXN)
   enzyme: 4-amino-2-methyl-5-phosphomethylpyrimidine kinase, encoded by thiD (BSU11710); evidence: experimental, PMID 14973012
3. ATP + 4-methyl-5-(β-hydroxyethyl)thiazole => H+ + ADP + 4-methyl-5-(2-phosphonooxyethyl)thiazole (EC 2.7.1.50; THIAZOLSYN3-RXN)
   enzyme: hydroxyethylthiazole kinase, encoded by thiM (BSU38300); cofactors: Mg2+; evidence: experimental, PMID 10891066
4. H+ + 4-methyl-5-(2-phosphonooxyethyl)thiazole + 4-amino-2-methyl-5-diphosphomethylpyrimidine => thiamin phosphate + diphosphate (EC 2.5.1.3; THI-P-SYN-RXN)
   enzyme: thiamin-phosphate diphosphorylase, encoded by thiE (BSU38290); evidence: experimental, PMID 10350464
   follows step 2
5. thiamin phosphate + ATP => thiamin diphosphate + ADP (EC 2.7.4.16; THI-P-KIN-RXN)
   enzyme: thiamine-monophosphate kinase, encoded by thiL (BSU05900); evidence: experimental, PMID 16291685

Genes (4): thiD, thiM, thiE, thiL

Identifier: PWY-6897
Pathway class: Thiamine Diphosphate Salvage
Sub-pathways: hydroxymethylpyrimidine salvage
Linked pathways: hydroxymethylpyrimidine -> salvage; 4-methyl-5-(β-hydroxyethyl)thiazole -> salvage; thiamin -> salvage
Evidence: computational, experimental
